Pyridoxal 5'-phosphate salvage in Colwellia psychrerythraea (strain 34H / ATCC BAA-681) (Vibrio psychroerythus)

Class: Cofactor metabolism

Sub-pathway: pyridoxal 5'-phosphate from pyridoxamine 5'-phosphate
Step 1 of 1: Pyridoxine/pyridoxamine 5'-phosphate oxidase, gene pdxH (CPS_1053), UniProt Q487G8, EC 1.4.3.5
  pyridoxamine 5'-phosphate + O2 + H2O = pyridoxal 5'-phosphate + H2O2 + NH4(+) [RHEA:15817]
  pyridoxine 5'-phosphate + O2 = pyridoxal 5'-phosphate + H2O2 [RHEA:15149]
  Cofactors: FMN
  Evidence for the pathway: by sequence model

Sub-pathway: pyridoxal 5'-phosphate from pyridoxine 5'-phosphate
Step 1 of 1: Pyridoxine/pyridoxamine 5'-phosphate oxidase, gene pdxH (CPS_1053), UniProt Q487G8, EC 1.4.3.5
  pyridoxamine 5'-phosphate + O2 + H2O = pyridoxal 5'-phosphate + H2O2 + NH4(+) [RHEA:15817]
  pyridoxine 5'-phosphate + O2 = pyridoxal 5'-phosphate + H2O2 [RHEA:15149]
  Cofactors: FMN
  Function: Catalyzes the oxidation of either pyridoxine 5'-phosphate (PNP) or pyridoxamine 5'-phosphate (PMP) into pyridoxal 5'-phosphate (PLP).
  Evidence for the pathway: by sequence model
